Domperidone
organism not stated, Comparative Toxicogenomics Database, MeSH D004294

Interactions in context:
- Domperidone binds to and results in decreased activity of DRD2 protein (PMID 12673668, 12946566, 16309808)
